elemicin
Homo sapiens, Comparative Toxicogenomics Database, MeSH C002135

Interactions in context:
- CYP1A1 protein results in increased metabolism of elemicin (PMID 31468958)
- [CYP1A1 protein results in increased metabolism of elemicin] which results in increased abundance of elemicin metabolite (PMID 31468958)
- CYP1A2 protein results in increased metabolism of elemicin (PMID 31468958)
- [CYP1A2 protein results in increased metabolism of elemicin] which results in increased abundance of elemicin metabolite (PMID 31468958)
- CYP2C19 protein results in increased metabolism of elemicin (PMID 31468958)
- [CYP2C19 protein results in increased metabolism of elemicin] which results in increased abundance of elemicin metabolite (PMID 31468958)
